PCDHGB4 (Homo sapiens): relations recorded in Comparative Toxicogenomics Database
This database curates links between chemicals and genes. Its gene-to-gene pairs are inferred by rule, often only because both genes are linked to the same chemical, so the cited papers may not show a direct effect.

PCDHGB4 has its expression controlled by TGFB1 [PMID 30165855].
PCDHGB4 is affected by 17beta-estradiol [PMID 30165855]; N(alpha)-methyl-L-tryptophan [PMID 31054353]; aflatoxin B1 [PMID 27153756]; amosite asbestos [PMID 29626692]; arsenite(3-) [PMID 23974009]; benzo[a]pyrene [PMID 27901495]; crocidolite asbestos [PMID 29626692]; doxorubicin [PMID 29803840]; valproic acid [PMID 29154799].